UMP biosynthesis via de novo pathway in Shewanella halifaxensis (strain HAW-EB4)

Class: Pyrimidine metabolism

Sub-pathway: (S)-dihydroorotate from bicarbonate
Step 2 of 3: Aspartate carbamoyltransferase catalytic subunit 1, gene pyrB1 (Shal_0654), UniProt B0TSQ4, EC 2.1.3.2
  carbamoyl phosphate + L-aspartate = N-carbamoyl-L-aspartate + phosphate + H(+) [RHEA:20013]
  Function: Catalyzes the condensation of carbamoyl phosphate and aspartate to form carbamoyl aspartate and inorganic phosphate, the committed step in the de novo pyrimidine nucleotide biosynthesis pathway.
  Evidence for the pathway: by sequence model
Step 2 of 3: Aspartate carbamoyltransferase catalytic subunit 2, gene pyrB2 (Shal_0683), UniProt B0TST3, EC 2.1.3.2
  carbamoyl phosphate + L-aspartate = N-carbamoyl-L-aspartate + phosphate + H(+) [RHEA:20013]
  Evidence for the pathway: by sequence model
Step 2 of 3: Aspartate carbamoyltransferase catalytic subunit 3, gene pyrB3 (Shal_3052), UniProt B0TPF3, EC 2.1.3.2
  carbamoyl phosphate + L-aspartate = N-carbamoyl-L-aspartate + phosphate + H(+) [RHEA:20013]
  Evidence for the pathway: by sequence model
Step 3 of 3: Dihydroorotase, gene pyrC (Shal_3291), UniProt B0TRS6, EC 3.5.2.3
  (S)-dihydroorotate + H2O = N-carbamoyl-L-aspartate + H(+) [RHEA:24296]
  Cofactors: Zn(2+)
  Function: Catalyzes the reversible cyclization of carbamoyl aspartate to dihydroorotate.
  Evidence for the pathway: by sequence model

Sub-pathway: orotate from (S)-dihydroorotate (quinone route)
Step 1 of 1: Dihydroorotate dehydrogenase (quinone), gene pyrD (Shal_2356), UniProt B0TIY0, EC 1.3.5.2
  (S)-dihydroorotate + a quinone = orotate + a quinol [RHEA:30187]
  Cofactors: FMN
  Location: Cell membrane; Peripheral membrane protein
  Evidence for the pathway: by sequence model
